Formation of the Hippo kinase cassette

Organism: Drosophila melanogaster
Source: Reactome R-DME-390089

Spatzle (SPZ) dimer binding leads to Toll (TL) receptor homodimerisation and activation.
Evidence (PubMed): 17318211

Parent pathway: DS ligand bound to FT receptor

Steps in order:

Step 1. HPO dimer binds to SAV
Equation: SAV + HPO dimer -> HPO dimer:SAV
Location: cytosol
Hippo (HPO) kinase homodimer associates with the scaffolding protein Salvador (SAV). The C-terminal SARAH (Salvador/Rassf/Hippo) domains of HPO homodimer bind to the N-terminal SARAH domian of SAV.
Where:
  HPO dimer = complex of 2 HPO
  HPO dimer:SAV = complex of SAV, 2 HPO
Evidence (PubMed): 14561774, 14502294, 12941274, 14502295, 12941273
Followed by: step 2

Step 2. WTS binds to SAV
Equation: WTS + HPO dimer:SAV -> HPO dimer:SAV:WTS
Location: cytosol
The serine/threonine kinase, Warts (WTS), binds to the WW domain of the scaffolding protein Salvador (SAV). Hippo (HPO) kinase homodimer and WTS bind to different portions of SAV and the three proteins form a ternary complex.
Where:
  HPO dimer:SAV:WTS = complex of WTS, SAV, 2 HPO
Evidence (PubMed): 12202036, 12941274, 14502295, 12941273
Followed by: step 3

Step 3. MATS binds to HPO dimer
Equation: HPO dimer:SAV:WTS + MATS -> MATS:HPO dimer:SAV:WTS
Location: cytosol
Mps one binder kinase activator-like 1 aka Mob as tumor suppressor protein 1 (MATS) associates with Hippo (HPO) kinase to form a complex.
Where:
  MATS:HPO dimer:SAV:WTS = complex of WTS, SAV, MATS, 2 HPO
Evidence (PubMed): 17347649
Followed by: step 4

Step 4. HPO dimer autophosphorylates
Equation: 2 ATP + MATS:HPO dimer:SAV:WTS -> MATS:Phospho HPO dimer:SAV:WTS + 2 ADP
Location: cytosol
Catalysed by: MATS:HPO dimer:SAV:WTS, protein serine/threonine kinase activity (active unit: HPO dimer) (EC 2.7.11.-)
The Hippo (HPO) serine/threonine kinase homodimer autophosphorylates on unknown residues and is activated. The scaffolding protein Salvador (SAV) appears to modestly increase the ability of HPO to autophosphorylate.
Where:
  MATS:Phospho HPO dimer:SAV:WTS = complex of WTS, SAV, MATS, 2 Phospho HPO
  Phospho HPO: with phosphorylated residue
Evidence (PubMed): 17347649, 12223493, 14502295
Followed by: step 5

Step 5. Phosphorylated HPO dimer phosphorylates SAV
Equation: ATP + MATS:Phospho HPO dimer:SAV:WTS -> MATS:Phospho HPO dimer:Phospho SAV:WTS + ADP
Location: cytosol
Catalysed by: MATS:Phospho HPO dimer:SAV:WTS, protein serine/threonine kinase activity (active unit: HPO dimer) (EC 2.7.11.-)
Activated Hippo (HPO) serine/threonine kinase homodimer phosphorylates the scaffolding Salvador (SAV) at unknown residues.
Where:
  MATS:Phospho HPO dimer:Phospho SAV:WTS = complex of WTS, Phospho SAV, MATS, 2 Phospho HPO
  Phospho SAV: with phosphorylated residue
Evidence (PubMed): 12941273
Followed by: step 6

Step 6. Phosphorylated HPO dimer phosphorylates WTS
Equation: ATP + MATS:Phospho HPO dimer:Phospho SAV:WTS -> MATS:Phospho HPO dimer:Phospho SAV:Phospho WTS + ADP
Location: cytosol
Catalysed by: MATS:Phospho HPO dimer:Phospho SAV:WTS, protein serine/threonine kinase activity (active unit: HPO dimer) (EC 2.7.11.-)
Activated Hippo (HPO) serine/threonine kinase homodimer phosphorylates Warts (WTS) kinase at unknown residues.
Where:
  MATS:Phospho HPO dimer:Phospho SAV:Phospho WTS = complex of Phospho WTS, Phospho SAV, MATS, 2 Phospho HPO
  Phospho WTS: with phosphorylated residue
Evidence (PubMed): 14502295, 12941273
Followed by: step 7

Step 7. MATS is phosphorylated by HPO dimer and binds to phosphorylated WTS
Equation: ATP + MATS:Phospho HPO dimer:Phospho SAV:Phospho WTS -> Phospho HPO dimer:Phospho SAV:Phospho WTS:Phospho MATS + ADP
Location: cytosol
Catalysed by: MATS:Phospho HPO dimer:Phospho SAV:Phospho WTS, protein serine/threonine kinase activity (active unit: HPO dimer) (EC 2.7.11.-)
Mps one binder kinase activator-like 1 aka Mob as tumor suppressor protein 1 (MATS) is phosphorylated at unknown residues by the activated Hippo (HPO) serine/threonine kinase homodimer. The phosphorylation of MATS by HPO promotes its binding to Warts (WTS) kinase. MATS helps to activate WTS by relieving an autoinhibitory interaction between the N-terminal region and the C-terminal kinase region of WTS. It appears that MATS cannot simultaneously associate with HPO kinase homodimer and WTS in the same protein complex, so MATS dissociates from HPO homodimer and binds to phosphorylated WTS.
Where:
  Phospho HPO dimer:Phospho SAV:Phospho WTS:Phospho MATS = complex of Phospho WTS, Phospho SAV, 2 Phospho HPO, Phospho MATS
  Phospho MATS: with phosphorylated residue
Evidence (PubMed): 17347649, 15766530
Followed by: step 8

Step 8. Phosphorylated WTS autophosphorylates
Equation: ATP + Phospho HPO dimer:Phospho SAV:Phospho WTS:Phospho MATS -> Phospho HPO dimer:Phospho SAV:Phospho (2 sites) WTS:Phospho MATS + ADP
Location: cytosol
Catalysed by: Phospho HPO dimer:Phospho SAV:Phospho WTS:Phospho MATS, protein serine/threonine kinase activity (active unit: Phospho WTS) (EC 2.7.11.-)
Phosphorylated Warts (WTS) serine/threonine kinase autophosphorylates at unknown residues. WTS linase is now fully activated.
Where:
  Phospho HPO dimer:Phospho SAV:Phospho (2 sites) WTS:Phospho MATS = complex of Phospho (2 sites) WTS, Phospho SAV, 2 Phospho HPO, Phospho MATS
  Phospho (2 sites) WTS: with 2 x phosphorylated residue
Evidence (PubMed): 17347649, 15766530
Leads on, in another pathway, to: YKI binds to phosphorylated WTS (in Phosphorylation-dependent inhibition of YKI); Phosphorylated HPO dimer phosphorylates TH (in DS ligand bound to FT receptor)

Members (4): hpo, mats, sav, wts